Disopyramide
Homo sapiens, Comparative Toxicogenomics Database, MeSH D004206

Disopyramide results in increased expression of mRNA:
- ACE2, TMPRSS2 (PMID 32808185)
- ASAH1 (PMID 15342952)

Disopyramide results in decreased activity of protein:
- KCNH2 (PMID 18724381)

Disopyramide results in decreased expression of mRNA:
- NR0B2 (PMID 15342952)

Disopyramide results in increased activity of protein:
- NR1I2 (PMID 25455453)

Disopyramide binds to protein alternative form:
- ORM2 (PMID 8946472)

Interactions in context:
- Clarithromycin inhibits the reaction [CYP3A4 protein results in increased metabolism of Disopyramide] (PMID 10234723)
- CYP3A4 protein results in increased metabolism of Disopyramide (PMID 10901704)
- Disopyramide binds to and results in decreased activity of KCNH2 protein (PMID 15272206)
- Disopyramide inhibits the reaction [Imipramine binds to ORM2 protein alternative form] (PMID 8946472)
- Disopyramide inhibits the reaction [SLC22A2 protein polymorphism results in increased uptake of 4-(4-dimethylaminostyryl)-1-methylpyridinium] (PMID 21599003)
- Disopyramide inhibits the reaction [SLC22A2 protein results in increased uptake of 4-(4-dimethylaminostyryl)-1-methylpyridinium] (PMID 21599003)

Effects on cell and tissue processes:
- Disopyramide results in decreased cardiac muscle cell contraction, in Induced Pluripotent Stem Cells, Myocytes, Cardiac (PMID 25538221)
- Disopyramide results in increased regulation of blood pressure, in Cardiovascular System (PMID 3105568)
- Disopyramide affects regulation of cardiac muscle cell contraction, in Pluripotent Stem Cells, Myocytes, Cardiac (PMID 25237062)
- Disopyramide results in increased regulation of heart rate, in Heart (PMID 3105568)
- Disopyramide affects xenobiotic transport, in MCF-7 Cells (PMID 34953865)
- [Disopyramide affects xenobiotic transport] which affects the import of Biguanides, in Breast, Cell Line, Tumor (PMID 34953865)
- [Disopyramide affects xenobiotic transport] which affects the import of Biguanides, in MCF-7 Cells (PMID 34953865)
